Pathway: isopentenyl diphosphate biosynthesis via DXP pathway
Organism: Thermotoga sp. (strain RQ2)

Class: Isoprenoid biosynthesis

Sub-pathway: isopentenyl diphosphate from 1-deoxy-D-xylulose 5-phosphate
Step 2 of 6: 2-C-methyl-D-erythritol 4-phosphate cytidylyltransferase, gene ispD (TRQ2_1436), UniProt B1LBT2, EC 2.7.7.60
  2-C-methyl-D-erythritol 4-phosphate + CTP + H(+) = 4-CDP-2-C-methyl-D-erythritol + diphosphate [RHEA:13429]
  Function: Catalyzes the formation of 4-diphosphocytidyl-2-C-methyl-D-erythritol from CTP and 2-C-methyl-D-erythritol 4-phosphate (MEP).
  Evidence for the pathway: by sequence model
Step 3 of 6: 4-diphosphocytidyl-2-C-methyl-D-erythritol kinase, gene ispE (TRQ2_1446), UniProt B1LBU2, EC 2.7.1.148
  4-CDP-2-C-methyl-D-erythritol + ATP = 4-CDP-2-C-methyl-D-erythritol 2-phosphate + ADP + H(+) [RHEA:18437]
  Evidence for the pathway: by sequence model
Step 5 of 6: 4-hydroxy-3-methylbut-2-en-1-yl diphosphate synthase (flavodoxin), gene ispG (TRQ2_0036), UniProt B1LC43, EC 1.17.7.3
  (2E)-4-hydroxy-3-methylbut-2-enyl diphosphate + oxidized [flavodoxin] + H2O + 2 H(+) = 2-C-methyl-D-erythritol 2,4-cyclic diphosphate + reduced [flavodoxin] [RHEA:43604]
  Cofactors: [4Fe-4S] cluster
  Function: Converts 2C-methyl-D-erythritol 2,4-cyclodiphosphate (ME-2,4cPP) into 1-hydroxy-2-methyl-2-(E)-butenyl 4-diphosphate.
  Evidence for the pathway: by sequence model
Step 6 of 6: 4-hydroxy-3-methylbut-2-enyl diphosphate reductase, gene ispH (TRQ2_1336), UniProt B1LBI2, EC 1.17.7.4
  isopentenyl diphosphate + 2 oxidized [2Fe-2S]-[ferredoxin] + H2O = (2E)-4-hydroxy-3-methylbut-2-enyl diphosphate + 2 reduced [2Fe-2S]-[ferredoxin] + 2 H(+) [RHEA:24488]
  dimethylallyl diphosphate + 2 oxidized [2Fe-2S]-[ferredoxin] + H2O = (2E)-4-hydroxy-3-methylbut-2-enyl diphosphate + 2 reduced [2Fe-2S]-[ferredoxin] + 2 H(+) [RHEA:24825]
  Cofactors: [4Fe-4S] cluster
  Evidence for the pathway: by sequence model
